Effects of the metabolite, RA, on Tregs
Effects of tumor metabolic microenvironment on regulatory T cells. Yi-an Wang, et al. Mol Cancer. 2018;17:168. PMC6260778, F8

Effects of the metabolite, RA, on Tregs. RA in the microenvironment promotes the expression of Foxp3 by promoting the activation of the downstream JAK/STAT5 signaling pathway by IL-2 and the activation of the downstream SMAD signaling pathway by TGF-β, indirectly promoting the differentiation and proliferation of Tregs

Possible Homo sapiens genes, matched automatically to the figure's text: SMAD3, SMAD4, FOXP3
